# thioredoxin domain-containing protein 5
KEGG ortholog K13984
Symbol: TXNDC5, ERP46
EC: 5.3.4.1

[Pathways]
* Protein processing in endoplasmic reticulum (map04141)

[Functional classification]
* KEGG Orthology (KO) > Brite Hierarchies > Protein families: genetic information processing > Chaperones and folding catalysts
* KEGG Orthology (KO) > Brite Hierarchies > Protein families: genetic information processing > Membrane trafficking
* Enzymes > 5. Isomerases > 5.3  Intramolecular oxidoreductases > 5.3.4  Transposing S-S bonds > 5.3.4.1  protein disulfide-isomerase
* Chaperones and folding catalysts > Protein folding catalysts > Protein disulfide isomerase
* Membrane trafficking > Endoplasmic reticulum (ER) - Golgi transport > Forward pathways > PDI family proteins

[Genes in model organisms]
* Homo sapiens (human): TXNDC5
* Mus musculus (house mouse): Txndc5
* Drosophila melanogaster (fruit fly): CG18132, prtp
* Rattus norvegicus (rat): Txndc5
* Danio rerio (zebrafish): txndc5

[Cross-references]
* GO: 0003756

[References]
* Zhang L et al. The influence of TXNDC5 gene on gastric cancer cell. J Cancer Res Clin Oncol 136:1497-505 (2010) doi:10.1007/s00432-010-0807-x
* Jeong KH et al. Association of TXNDC5 gene polymorphisms and susceptibility to nonsegmental vitiligo in the Korean population. Br J Dermatol 162:759-64 (2010) doi:10.1111/j.1365-2133.2009.09574.x
* Knoblach B et al. ERp19 and ERp46, new members of the thioredoxin family of endoplasmic reticulum proteins. Mol Cell Proteomics 2:1104-19 (2003) doi:10.1074/mcp.M300053-MCP200
